yybP-ykoY regulon
Burkholderia phymatum STM815, RegPrecise 3

Regulator family: RF00080
Regulog: yybP-ykoY - Burkholderia
Regulator type: RNA regulatory element
Size: 1 genes in 1 operons
Method: comparative genomics reconstruction; positions are relative to the first gene's start codon

Regulated operons:
- COG2119. Element: TCCGCCGCTCATTGG... at -238 (score 34.9). Genes: COG2119 (Bphy_0688): Probable transmembrane protein.
